MNXR170281: reaction in the MetaNetX namespace

Reaction: 2-oxoglutarate + O2 + a (2R,3S,4S)-leucoanthocyanidin = CO2 + H(+) + succinate + a (4S)-2,3-dehydroflavan-3,4-diol + H2O
Mass and charge balanced.
Compounds:
- 2-oxoglutarate (MNXM1368744; chebi:16810), C5H4O5, charge -2, SMILES O=C([O-])CCC(=O)C(=O)[O-]
- O2 (MNXM735438; chebi:15379), O2, charge 0, SMILES O=O
- a (2R,3S,4S)-leucoanthocyanidin (MNXM738690; chebi:138176), C15H5O3*9, charge 0, SMILES [*]C1=C([*])C([*])=C([C@H]2OC3=C([*])C([*])=C([*])C([*])=C3[C@H](O)[C@@H]2O)C([*])=C1[*]
- CO2 (MNXM13; chebi:16526), CO2, charge 0, SMILES O=C=O
- H(+) (MNXM1; mnx:PROTON), H, charge 1, SMILES [H+]
- succinate (MNXM25; chebi:30031), C4H4O4, charge -2, SMILES O=C([O-])CCC(=O)[O-]
- a (4S)-2,3-dehydroflavan-3,4-diol (MNXM742167; chebi:138178), C15H2O3*9, charge -1, SMILES [*]C1=C([*])C([*])=C(C2=C([O-])[C@@H](O)C3=C([*])C([*])=C([*])C([*])=C3O2)C([*])=C1[*]
- H2O (WATER; mnx:WATER), H2O, charge 0, SMILES [H]O[H]

The same reaction in each source database:
- Rhea 54436: a (2R,3S,4S)-leucoanthocyanidin + 2-oxoglutarate + O2 = a (4S)-2,3-dehydroflavan-3,4-diol + succinate + CO2 + H2O + H(+)
- ModelSEED rxn48203: O2 + 2-Oxoglutarate + CPD-11512 = H2O + CO2 + Succinate + H+ + CPD-19723
